MNXR173008: Steroid sulfotransferase

Reaction: adenosine 3',5'-bisphosphate (MNXM1103458) + H(+) (MNXM1) + pregnenolone sulfate (MNXM732771) = 3'-phosphoadenylyl sulfate (MNXM1104555) + pregnenolone (MNXM735193)
Mass and charge balanced.
EC numbers: 2.8.2; 2.8.2.14 (bile-salt sulfotransferase); 2.8.2.15 (steroid sulfotransferase); 2.8.2.2 (alcohol sulfotransferase)

The same reaction in each source database:
- BiGG PRGNLONESULT (Steroid sulfotransferase): H+ + Adenosine 3',5'-bisphosphate + Pregnenolone sulfate = 3'-Phosphoadenylyl sulfate + Prgnlone c
- KEGG R08978 (3'-phosphoadenylyl-sulfate:pregnenolone sulfotransferase): Pregnenolone + 3'-Phosphoadenylyl sulfate <=> 3beta-Hydroxypregn-5-en-20-one sulfate + Adenosine 3',5'-bisphosphate
- MetaCyc RXN-20215: 3'-phosphoadenylyl-sulfate + pregnenolone => adenosine 3',5'-bisphosphate + pregnenolone sulfate + H+
- Rhea 52356: pregnenolone + 3'-phosphoadenylyl sulfate = pregnenolone sulfate + adenosine 3',5'-bisphosphate + H(+)
- SABIO-RK 15237: 3'-Phosphoadenylyl sulfate + Pregnenolone = Adenosine 3',5'-bisphosphate + Pregnenolone sulfate
- ModelSEED rxn14214 (3'-phosphoadenylyl-sulfate:pregnenolone sulfotransferase; R08978): 3-phosphoadenylylsulfate + Pregnenolone = Adenosine 3-5-bisphosphate + H+ + Pregnenolone sulfate
- VMH PRGNLONESULT: Phosphoadenosine phosphosulfate + pregnenolone => h + adenosine 3,5-bismonophosphate(4-) + pregnenolone sulfate
